Possible Homo sapiens genes, matched automatically to the figure's text: KL, FAS, CD14, STAM, TNF, TRADD, ERAP2, DAXX, DAO, BAS, IRF9, FLNA, NLK, NEB, ELK1, MAX, GRAP

Caption: Schematic overviews of T1DM-related signaling pathways enriched with hypermethylated mRNAs. (A) JAK-STAT signaling pathway. (B) MAPK signaling pathway. The yellow nodes represent hypermethylated mRNAs. The green nodes represent other mRNAs in the pathways that are not regulated by m6A.
Paper: The m6A methylation profiles of immune cells in type 1 diabetes mellitus. Yimeng Wang, et al. Front Immunol. 2022;13:1030728. PMC9707336, F5
Pathway figure: M6A methylation profiles of immune cells in type 1 diabetes mellitus
